Transferred to 2.7.10.2
EC 2.7.1.112
Class: Transferases > Transferring phosphorus-containing groups > Phosphotransferases with an alcohol group as acceptor

Comment
  Transferred entry: protein-tyrosine kinase. Now EC 2.7.10.2, non-specific protein-tyrosine kinase

History
  EC 2.7.1.112 created 1984, deleted 2005
